RHEA:67952: an omega-methyl-very-long-chain fatty acid + reduced [NADPH--hemoprotein reductase] + O2 = an omega-hydroxy-very-long-chain fatty acid + oxidized [NADPH--hemoprotein reductase] + H2O + H(+)

Left side:
- an omega-methyl-very-long-chain fatty acid [ω-methyl-very-long-chain fatty acid anion]: CHEBI:176541; formula C2H3O2R, charge -1; SMILES C*C(=O)[O-]
- reduced [NADPH--hemoprotein reductase]: GENERIC:11964; reactive part FMNH2 (CHEBI:57618)
- O2 [dioxygen]: CHEBI:15379; formula O2, charge 0; SMILES O=O
Right side:
- an omega-hydroxy-very-long-chain fatty acid [ω-hydroxy-very-long-chain fatty acid anion]: CHEBI:176542; formula C2H3O3R, charge -1; SMILES O=C([O-])*CO
- oxidized [NADPH--hemoprotein reductase]: GENERIC:11965; reactive part FMN (CHEBI:58210)
- H2O [water]: CHEBI:15377; formula H2O, charge 0; SMILES O
- H(+) [hydron]: CHEBI:15378; formula H, charge 1; SMILES [H+]
Reaction SMILES (left to right): C*C(=O)[O-].CC1=C(C)C=C2C(=C1)NC1=C(NC(=O)NC1=O)N2C[C@H](O)[C@H](O)[C@H](O)COP(=O)([O-])[O-].O=O>>O=C([O-])*CO.CC1=C(C)C=C2C(=C1)/N=C1/C(=O)[N-]C(=O)N=C1N2C[C@H](O)[C@H](O)[C@H](O)COP(=O)([O-])[O-].[H]O[H].[H+]
Status: approved, chemically balanced.
Gene Ontology function: GO:0140692 very long-chain fatty acid omega-hydroxylase activity
Specific form of: an omega-methyl fatty acid + reduced [NADPH--hemoprotein reductase] + O2 = an omega-hydroxy fatty acid + oxidized [NADPH--hemoprotein reductase] + H2O + H(+) (RHEA:39023)
General form of 2 reaction(s):
- tetracosanoate + reduced [NADPH--hemoprotein reductase] + O2 = 24-hydroxytetracosanoate + oxidized [NADPH--hemoprotein reductase] + H2O + H(+) (RHEA:39719)
- hexacosanoate + reduced [NADPH--hemoprotein reductase] + O2 = 26-hydroxyhexacosanoate + oxidized [NADPH--hemoprotein reductase] + H2O + H(+) (RHEA:40083)

Literature: PMID:16547005
